Type: protein
Organism: Homo sapiens

Targets:
- [this protein] up-regulates RBPJ by binding. PMID 21871448
- [this protein] increases the expression of MMP10 by transcriptional regulation. PMID 31650548
- [this protein] increases the expression of SOX13 by transcriptional regulation (indirect). PMID 31650548
- [this protein] increases the expression of SOX4 by transcriptional regulation (indirect). PMID 31650548

Regulator: FOXC1
Identifier: Q12948
Protein name: Forkhead box protein C1